Regulation of Endoplasmic Reticulum Stress in Cancer: Special Focuses on Luteolin Patents
The Regulation of Endoplasmic Reticulum Stress in Cancer: Special Focuses on Luteolin Patents. Roohi Mohi-ud-din, et al. Molecules. 2022 Apr;27(8):2471. PMC9031790, F3

The schematic representation showing luteolin exerting its anticancer activity in NCI-H460 cells through the ER stress pathway. Luteolin increases ER stress expression-related proteins such as CHOP and p-eIF2α. As the cells were treated with eIF2α siRNA, the expression of CHOP and p-eIF2α was remarkably reduced, which prevented the apoptotic activity of luteolin, clearly suggesting the involvement of ER stress in apoptosis after luteolin treatment. Luteolin also stimulates Bax, Bad, and Bcl2, in turn activating caspase-3 and 9, leading to apoptosis (cell death).

Text mining of the figure suggests these Homo sapiens genes: BAD, BAX, EIF2A
Text mining of the figure suggests these Mus musculus genes: Bad, Bax, Eif2a
